Reaction: NADP+ + 11beta,21-Dihydroxy-3,20-oxo-5beta-pregnan-18-al <-> H+ + NADPH + Aldosterone (SABIO-RK)